TAF10 (SGD:S000002574)
GO-CAM causal activity model. Organism: Saccharomyces cerevisiae S288C.

Annotated activities:
- TAF10 has chromatin binding [PMID 10817999]
- TAF10 has molecular adaptor activity [PMID 11940675]
- TAF10 acts in transcription by RNA polymerase II [PMID 15448131]
- TAF10 acts in RNA polymerase II preinitiation complex assembly [PMID 12840001]
- TAF10 acts in chromatin organization [PMID 9674426]
Other statements:
- TAF10 (part of SAGA complex) [PMID 9674426]
- TAF10 (part of SLIK (SAGA-like) complex) [PMID 12446794]
- TAF10 (part of transcription factor TFIID complex) [PMID 15448131]